Disease: Nontuberculous mycobacterial infection
KEGG disease H01458
Category: Bacterial infectious disease

Mycobacteria species other than the obligate pathogens Mycobacterium tuberculosis complex and Mycobacterium leprae are known as nontuberculous mycobacteria (NTM) or atypical mycobacteria. NTM are normal inhabitants of soil and treated water. Although generally of low pathogenicity to humans, NTM can cause a wide range of clinical diseases, for instance, pulmonary disease is most frequent, followed by lymphadenitis in children, skin disease and other extrapulmonary or disseminated infections in the severely immunocompromised.

## Pathogens
  Mycobacterium avium
  Mycobacterium intracellulare
  Mycobacterium chimaera
  Mycobacterium marinum
  Mycobacterium sp. MOTT36Y
  Mycobacterium haemophilum
  Mycobacterium shigaense
  Mycobacterium florentinum
  Mycobacterium stomatepiae
  Mycobacterium noviomagense
  Mycobacterium seoulense
  Mycobacterium heckeshornense
  Mycobacterium gallinarum
  Mycobacterium doricum
  Mycobacterium abscessus
  Mycobacterium chelonae
  Mycobacterium sp. JDM601
  Mycolicibacterium aichiense
  Mycolicibacterium insubricum
  Mycolicibacterium alvei
  Mycolicibacterium aubagnense
  Mycolicibacterium phocaicum
  Mycolicibacterium celeriflavum

## Drugs
  Azithromycin hydrate

## Subgroups
  Mycobacterium avium complex (MAC) pulmonary disease
  Rapidly growing mycobacteria infection
  Buruli ulcer

## Classification
  Human diseases in ICD-11 classification > 01 Certain infectious or parasitic diseases > Mycobacterial diseases > 1B21  Infections due to non-tuberculous mycobacteria
  Genome-based classification of infectious diseases > Bacterial infections > Infections caused by actinobacteria

## Cross-references
  ICD-11: 1B21
  MeSH: D009165

## References
  van Ingen J. Diagnosis of nontuberculous mycobacterial infections. Semin Respir Crit Care Med 34:103-9 (2013) doi:10.1055/s-0033-1333569
  Gonzalez-Santiago TM and Drage LA. Nontuberculous Mycobacteria: Skin and Soft Tissue Infections. Dermatol Clin 33:563-77 (2015) doi:10.1016/j.det.2015.03.017
